mir196c (ZFIN:ZDB-MIRNAG-050712-1)
GO-CAM causal activity model. Organism: Danio rerio.

Annotated activities:
- mir196c has mRNA regulatory element binding translation repressor activity [PMID 15105502]
- mir196c acts causally upstream of or within miRNA-mediated gene silencing by mRNA destabilization [PMID 15105502]
- mir196c acts causally upstream of or within miRNA-mediated gene silencing by inhibition of translation [PMID 15105502]
Other statements:
- mir196c has no recorded location [GO_REF:0000015]